Automatic matches of the figure's words to Homo sapiens gene names (unchecked): CXCL1, CXCL9, PIK3CD, PF4, PIK3R6, INPP5D, CXCL12, CXCL3, CXCL5, CXCL10, TCF23, PIK3R4, CXCL8, PIK3R5, PIK3CA, PIK3CG, CXCL2, CXCL13, CXCL6, CXCL11, PIK3CB, CXCL14, FOXM1, PPBP, PIK3R3, PTEN

Caption: Inositol phosphates and phosphoinositides(A) Inositol phosphates contain only inositol and phosphate and are therefore water soluble and cytoplasmic. Ins(1,4,5)P3 can be converted to Ins(1,3,4,5)P4 by InsP3K family members , , . InsP7 is a higher inositol phosphate containing energetic pyrophosphate bonds , and is formed by InsP6K family members , , . Phosphoinositides also contain inositol and phosphates, but in addition they contain two hydrophobic fatty acids and are therefore not water soluble and are mainly localized to membrane structures. (B) PI3K isoforms. Class I PI3Ks are heterodimeric proteins with a catalytic subunit and a regulatory subunit. Class IA PI3Ks consist of a catalytic subunit, p110 (α, β, or δ), and an adaptor subunit, p85 (α or β), and they are regulated by receptor tyrosine kinases. The only class IB member is p110γ, which is associated with p101 and p84/p87PIKAPregulatory subunits and is regulated by GPCRs such as chemokine receptors, C5a, and LTB4 , . (C) PtdIns(3,4,5)P3 signaling pathway. PtdIns(3,4,5)P3 exerts its function by mediating protein translocation via binding to their pleckstrin homolog (PH) domains. PH domain is a divergent protein module of approximately 120 amino acids found in many proteins involved in signal transduction , , , , , . There are more than 200 PH domains identified in the human genome. PH domains often mediate protein–protein or protein–phosphoinositide interactions. A subset of PH domains, including those in Btk, protein kinase B (PKB)/Akt, PLC-γ, Gab1, PDK1, and Grp1, drive membrane translocation of their host proteins through specific, high-affinity recognition of PtdIns(3,4,5)P3. Only the PH domain-containing protein molecules on the plasma membrane can be activated, which in turn elicit various signal transduction pathways mediating neutrophil functions.
Paper: Molecular control of PtdIns(3,4,5)P3 signaling in neutrophils. Hongbo R Luo, et al. EMBO Rep. 2015 Feb;16(2):149-163. PMC4328743, F1
Pathway figure: Inositol phosphates and phosphoinositides(A) Inositol phosphates contain only inositol and phosphate and are therefore water soluble and cytoplasmic
